Protein glycosylation in Penicillium citrinum

Class: Protein modification

Member: Mannosyl-oligosaccharide alpha-1,2-mannosidase, gene MSDC, UniProt P31723, EC 3.2.1.113
  N(4)-(alpha-D-Man-(1->2)-alpha-D-Man-(1->2)-alpha-D-Man-(1->3)-[alpha-D-Man-(1->2)-alpha-D-Man-(1->3)-[alpha-D-Man-(1->2)-alpha-D-Man-(1->6)]-alpha-D-Man-(1->6)]-beta-D-Man-(1->4)-beta-D-GlcNAc-(1->4)-beta-D-GlcNAc)-L-asparaginyl-[protein] (N-glucan mannose isomer 9A1,2,3B1,2,3) + 4 H2O = N(4)-(alpha-D-Man-(1->3)-[alpha-D-Man-(1->3)-[alpha-D-Man-(1->6)]-alpha-D-Man-(1->6)]-beta-D-Man-(1->4)-beta-D-GlcNAc-(1->4)-beta-D-GlcNAc)-L-asparaginyl-[protein] (N-glucan mannose isomer 5A1,2) + 4 beta-D-mannose [RHEA:56008] PMID:8452520
  N(4)-(alpha-D-Man-(1->2)-alpha-D-Man-(1->2)-alpha-D-Man-(1->3)-[alpha-D-Man-(1->3)-[alpha-D-Man-(1->2)-alpha-D-Man-(1->6)]-alpha-D-Man-(1->6)]-beta-D-Man-(1->4)-beta-D-GlcNAc-(1->4)-beta-D-GlcNAc)-L-asparaginyl-[protein] (N-glucan mannose isomer 8A1,2,3B1,3) + 3 H2O = N(4)-(alpha-D-Man-(1->3)-[alpha-D-Man-(1->3)-[alpha-D-Man-(1->6)]-alpha-D-Man-(1->6)]-beta-D-Man-(1->4)-beta-D-GlcNAc-(1->4)-beta-D-GlcNAc)-L-asparaginyl-[protein] (N-glucan mannose isomer 5A1,2) + 3 beta-D-mannose [RHEA:56028] PMID:8452520
  Cofactors: Ca(2+)
  Location: Secreted
  Evidence for the pathway: experimental (PMID:8452520)
